A biochemical reaction

[Equation]
Propylene + NADH + H+ + Oxygen <=> (S)-1,2-Epoxypropane + NAD+ + H2O

[Compounds]
- H2O (C00001, H2O)
- NAD+ (C00003, C21H28N7O14P2)
- NADH (C00004, C21H29N7O14P2)
- Oxygen (C00007, O2)
- H+ (C00080, H)
- Propylene (C11505, C3H6)
- (S)-1,2-Epoxypropane (C11507, C3H6O)

[Substrate-product pairs]
- NAD+ / NADH (RC00001)
- Propylene / (S)-1,2-Epoxypropane (RC01460)

Name of this reaction: alkene,NADH:oxygen oxidoreductase
KEGG reaction R05730

[Enzymes]
- alkene monooxygenase (EC 1.14.13.69)

[Comment]
- The stereospecifity of the epoxypropane formed is 5% (S).
- see R05729 ((R)-formed)
